Gur
Mus musculus, Comparative Toxicogenomics Database, MeSH C060188

Interactions in context:
- Gur inhibits the reaction [sodium arsenite results in decreased expression of GSR protein] (PMID 19874834)
- Gur inhibits the reaction [sodium arsenite results in increased expression of IL1B protein] (PMID 19874834)
- Gur inhibits the reaction [sodium arsenite results in increased expression of IL6 protein] (PMID 19874834)
- Gur inhibits the reaction [sodium arsenite results in increased expression of TNF protein] (PMID 19874834)
